EC 2.7.1.32: choline kinase

Class: Transferases (EC 2.-.-.-) > Transferring phosphorus-containing groups (EC 2.7.-.-) > Phosphotransferases with an alcohol group as acceptor (EC 2.7.1.-)
Reaction catalysed:
- choline + ATP = phosphocholine + ADP + H(+)
Rhea reactions: choline + ATP = phosphocholine + ADP + H(+) (RHEA:12837)
Comments:
- Ethanolamine and its methyl and ethyl derivatives can also act as acceptors.
Cofactors recorded on its proteins: Mg(2+) (6)
Pathways recorded on its proteins:
- Phospholipid metabolism; phosphatidylcholine biosynthesis; phosphocholine from choline (10)
- Phospholipid metabolism; phosphatidylethanolamine biosynthesis; phosphatidylethanolamine from ethanolamine (7)

Swiss-Prot proteins (15 in 7 organisms):
- Arabidopsis thaliana (Mouse-ear cress): CK1 (Q9M9H6), At1g74320 (Q8L518), At4g09760 (Q9SZ92)
- Caenorhabditis elegans: cka-2 (Q22942), ckb-1 (P46558), ckb-2 (P46559), ckb-3 (P46560)
- Homo sapiens (Human): CHKA (P35790), CHKB (Q9Y259)
- Mus musculus (Mouse): Chka (O54804), Chkb (O55229)
- Rattus norvegicus (Rat): Chka (Q01134), Chkb (O54783)
- Saccharomyces cerevisiae (strain ATCC 204508 / S288c) (Baker's yeast): CKI1 (P20485)
- Schizosaccharomyces pombe (strain 972 / ATCC 24843) (Fission yeast): SPAC13G7.12c (Q10276)
